EC 3.6.4.13: RNA helicase (BRENDA) (part 5 of 13)
Reaction: a nucleoside triphosphate + H2O = a nucleoside diphosphate + phosphate

Inhibitors (-) (continued):
- Prp8 protein (the Jab1 domain of the Prp8 proten can inhibit Brr2 by intermittently inserting a C-terminal tail in the enzyme's RNA-binding tunnel or activate the helicase after removal of this tail. Binding of the Prp8 Jab1 C-terminal tail at the Brr2 RNA binding tunnel is evolutionarily conserved, Brr2-Jab1 binding structure and analysis, overview. Jab1-based inhibition of Brr2 presumably takes effect in all eukaryotes but is implemented via organism-specific molecular contacts. Brr2 autoinhibition can act in concert with Jab1-mediated inhibition.The NTR and the Jab1 tail cooperate in inhibiting RNA binding by Brr2); Thermochaetoides thermophila [Absmeier 2017]
- ribavirin triphosphate; West Nile virus [Despins 2010]
- TDP; Homo sapiens [Felisberto-Rodrigues 2019]
- tetrabromobenzotriazole (inhibits unwinding, no inhibition of ATP hydrolysis); Hepacivirus C [Frick 2007]
- UDP; Homo sapiens [Felisberto-Rodrigues 2019]
- UTP (inhibition of NTPase activity of NS3 protein by NTP derivatives); Hepacivirus C [Mukovnya 2008]

Ki:
- inhibition kinetics; Homo sapiens [Felisberto-Rodrigues 2019]
- 0.007 mM for benzoyl-Nle-Lys-Arg-Arg (full-length enzyme in presence of cofactor CF40-Gly4-Ser-Gly4-NS3FL); Dengue virus [Lescar 2008]
- 0.097 mM for 2'-deoxythymidine 5'-phosphoryl-beta,gamma-hypophosphate (i.e. ppopT, dTTP analogue, inhibition of NTPase activity of NS3 protein by NTP derivatives); Hepacivirus C [Mukovnya 2008]
- 0.109 mM for N1-OH-ITP (inhibition of NTPase activity of NS3 protein by NTP derivatives); Hepacivirus C [Mukovnya 2008]
- 0.116 mM for 2',3'-ddATP (inhibition of NTPase activity of NS3 protein by NTP derivatives); Hepacivirus C [Mukovnya 2008]
- 0.116 mM for 2'-dTTP (inhibition of NTPase activity of NS3 protein by NTP derivatives); Hepacivirus C [Mukovnya 2008]
- 0.141 mM for 3'-dATP (inhibition of NTPase activity of NS3 protein by NTP derivatives); Hepacivirus C [Mukovnya 2008]
- 0.145 mM for beta,gamma-methylene-ATP (efficient inhibitor, like the N1-oxides N1-O-ATP and N1-OH-ITP); Hepacivirus C [Mukovnya 2008]
- 0.2 mM for 2-amino-ATP (pH 7.5, 37°C, wild-type enzyme, inhibition of the ATPase reaction); West Nile virus [Despins 2010]
- 0.205 mM for N1-O-ATP (inhibition of NTPase activity of NS3 protein by NTP derivatives); Hepacivirus C [Mukovnya 2008]
- 0.26 mM for 3'-dUTP (inhibition of NTPase activity of NS3 protein by NTP derivatives); Hepacivirus C [Mukovnya 2008]
- 0.277 mM for 2'-dGTP (inhibition of NTPase activity of NS3 protein by NTP derivatives); Hepacivirus C [Mukovnya 2008]
- 0.291 mM for 2'-dATP (inhibition of NTPase activity of NS3 protein by NTP derivatives); Hepacivirus C [Mukovnya 2008]
- 0.298 mM for 2',3'-ddTTP (inhibition of NTPase activity of NS3 protein by NTP derivatives); Hepacivirus C [Mukovnya 2008]
- 0.3 mM for 2',3'-dideoxy-GTP (pH 7.5, 37°C, wild-type enzyme, inhibition of the ATPase reaction); West Nile virus [Despins 2010]
- 0.3 mM for ATP (pH 7.5, 37°C, wild-type enzyme); West Nile virus [Despins 2010]
- 0.34 mM for ADP (pH 7.5, 30°C, mutant enzyme T166S); Saccharomyces cerevisiae [Cordin 2004]
- 0.36 mM for ADP (pH 7.5, 30°C, mutant enzyme T166A); Saccharomyces cerevisiae [Cordin 2004]
- 0.36 mM for ADP (pH 7.5, 30°C, wild-type enzyme); Saccharomyces cerevisiae [Cordin 2004]
- 0.4 mM for 2'-fluoro-2'-deoxy-ATP (pH 7.5, 37°C, wild-type enzyme, inhibition of the ATPase reaction); West Nile virus [Despins 2010]
- 0.443 mM for 3'-dGTP (inhibition of NTPase activity of NS3 protein by NTP derivatives); Hepacivirus C [Mukovnya 2008]
- 0.5 mM for 3'-deoxy-ATP (pH 7.5, 37°C, wild-type enzyme, inhibition of the ATPase reaction); West Nile virus [Despins 2010]
- 0.5 mM for ara-ATP (pH 7.5, 37°C, wild-type enzyme, inhibition of the ATPase reaction); West Nile virus [Despins 2010]
- 0.5 mM for N6-methyl-ATP (pH 7.5, 37°C, wild-type enzyme, inhibition of the ATPase reaction); West Nile virus [Despins 2010]
- 0.576 mM for GTP (inhibition of NTPase activity of NS3 protein by NTP derivatives); Hepacivirus C [Mukovnya 2008]
- 0.6 mM for 2',3'-dideoxy-ATP (pH 7.5, 37°C, wild-type enzyme, inhibition of the ATPase reaction); West Nile virus [Despins 2010]
- 0.6 mM for 2'-deoxy-ATP (pH 7.5, 37°C, wild-type enzyme, inhibition of the ATPase reaction); West Nile virus [Despins 2010]
- 0.6 mM for 6-methyl-thio-ITP (pH 7.5, 37°C, wild-type enzyme, inhibition of the ATPase reaction); West Nile virus [Despins 2010]
- 0.7 mM for 8-bromo-ATP (pH 7.5, 37°C, wild-type enzyme, inhibition of the ATPase reaction); West Nile virus [Despins 2010]
- 0.721 mM for 2',3'-ddGTP (inhibition of NTPase activity of NS3 protein by NTP derivatives); Hepacivirus C [Mukovnya 2008]
- 0.9 mM for ITP (pH 7.5, 37°C, wild-type enzyme, inhibition of the ATPase reaction); West Nile virus [Despins 2010]
- 1 mM for 7-methyl-GTP (pH 7.5, 37°C, wild-type enzyme, inhibition of the ATPase reaction); West Nile virus [Despins 2010]
- 1.3 mM for 2'-deoxy-L-GTP (pH 7.5, 37°C, wild-type enzyme, inhibition of the ATPase reaction); West Nile virus [Despins 2010]
- 1.3 mM for ADP (inhibition of NTPase activity of NS3 protein by NTP derivatives); Hepacivirus C [Mukovnya 2008]
- 1.46 mM for UTP (inhibition of NTPase activity of NS3 protein by NTP derivatives); Hepacivirus C [Mukovnya 2008]
- 1.5 mM for N1-methyl-ATP (pH 7.5, 37°C, wild-type enzyme, inhibition of the ATPase reaction); West Nile virus [Despins 2010]
- 2.3 mM for ribavirin triphosphate (pH 7.5, 37°C, wild-type enzyme, inhibition of the ATPase reaction); West Nile virus [Despins 2010]
- 2.4 mM for 2-hydroxy-ATP (pH 7.5, 37°C, wild-type enzyme, inhibition of the ATPase reaction); West Nile virus [Despins 2010]
- 2.6 mM for N1-methyl-GTP (pH 7.5, 37°C, wild-type enzyme, inhibition of the ATPase reaction); West Nile virus [Despins 2010]
- 3 mM for ADP (pH 7.5, 30°C, mutant enzyme F162L); Saccharomyces cerevisiae [Cordin 2004]
- 3.4 mM for 2'-deoxy-GTP (pH 7.5, 37°C, wild-type enzyme, inhibition of the ATPase reaction); West Nile virus [Despins 2010]
- 5 mM for AMP (inhibition of NTPase activity of NS3 protein by NTP derivatives); Hepacivirus C [Mukovnya 2008]
- 8.1 mM for GTP (pH 7.5, 37°C, wild-type enzyme, inhibition of the ATPase reaction); West Nile virus [Despins 2010]

IC50:
- sequences of NTPase/helicase motifs VI derived peptides and their deleted derivatives analyzed, NTPase activity not affected; Hepacivirus C [Borowski 2008]
- 0.000049 mM for Hg2+ (inhibits ATPase activity, IC50: 49 nM, targets the cysteine residue in the DECH box, competitive, cysteine or DTT protect at large concentrations); Hepacivirus C [Kyono 2003]
- 0.000088 mM for PCMB (inhibits ATPase activity, IC50: 88 nM); Hepacivirus C [Kyono 2003]
- 0.0026 mM for ADP (pH 7.4, temperature not specified in the publication, recombinant mutant enzyme DHX8DELTA54); Homo sapiens [Felisberto-Rodrigues 2019]
- 0.0042 mM for 3-[5-[(Z)-(5-imino-7-oxo-2-propyl-5H-[1,3,4]thiadiazolo[3,2-a]pyrimidin-6(7H)-ylidene)methyl]furan-2-yl]benzoic acid (pH and temperature not specified in the publication); Homo sapiens [Iwatani-Yoshihara 2017]
- 0.0053 mM for 3-[5-[(Z)-(2-cyclohexyl-5-imino-7-oxo-5H-[1,3,4]thiadiazolo[3,2-a]pyrimidin-6(7H)-ylidene)methyl]furan-2-yl]benzoic acid (pH and temperature not specified in the publication); Homo sapiens [Iwatani-Yoshihara 2017]
- 0.016 mM for poly(A)10 (pH 7.4, temperature not specified in the publication, recombinant mutant enzyme DHX8DELTA54); Homo sapiens [Felisberto-Rodrigues 2019]
- 0.017 mM for poly(A)8 (pH 7.4, temperature not specified in the publication, recombinant mutant enzyme DHX8DELTA54); Homo sapiens [Felisberto-Rodrigues 2019]
- 0.036 mM for poly(A)6 (pH 7.4, temperature not specified in the publication, recombinant mutant enzyme DHX8DELTA54); Homo sapiens [Felisberto-Rodrigues 2019]
- 0.06 mM for tetrabromobenzotriazole; Hepacivirus C [Frick 2007]
- 0.1 mM for (6Z)-6-[[5-(3-chlorophenyl)furan-2-yl]methylidene]-5-imino-2-propyl-5,6-dihydro-7H-[1,3,4]thiadiazolo[3,2-a]pyrimidin-7-one (above, pH and temperature not specified in the publication); Homo sapiens [Iwatani-Yoshihara 2017]
- 0.1 mM for poly(A)4 (pH 7.4, temperature not specified in the publication, recombinant mutant enzyme DHX8DELTA54); Homo sapiens [Felisberto-Rodrigues 2019]
- 0.13 mM for Cu2+ (inhibits ATPase activity, IC50: 0.13 mM); Hepacivirus C [Kyono 2003]
- 0.3 mM for 2-amino-ATP (pH 7.5, 37°C, wild-type enzyme, inhibition of the ATPase reaction); West Nile virus [Despins 2010]
- 0.4 mM for ATP (pH 7.5, 37°C, wild-type enzyme); West Nile virus [Despins 2010]
- 0.5 mM for 2',3'-dideoxy-GTP (pH 7.5, 37°C, wild-type enzyme, inhibition of the ATPase reaction); West Nile virus [Despins 2010]
- 0.5 mM for 2'-fluoro-2'-deoxy-ATP (pH 7.5, 37°C, wild-type enzyme, inhibition of the ATPase reaction); West Nile virus [Despins 2010]
- 0.7 mM for 3'-deoxy-ATP (pH 7.5, 37°C, wild-type enzyme, inhibition of the ATPase reaction); West Nile virus [Despins 2010]
- 0.7 mM for ara-ATP (pH 7.5, 37°C, wild-type enzyme, inhibition of the ATPase reaction); West Nile virus [Despins 2010]
- 0.7 mM for N6-methyl-ATP (pH 7.5, 37°C, wild-type enzyme, inhibition of the ATPase reaction); West Nile virus [Despins 2010]
- 0.75 mM for Fe2+ (inhibits ATPase activity, IC50: 0.75 mM); Hepacivirus C [Kyono 2003]
- 0.8 mM for 2',3'-dideoxy-ATP (pH 7.5, 37°C, wild-type enzyme, inhibition of the ATPase reaction); West Nile virus [Despins 2010]
- 0.8 mM for 6-methyl-thio-ITP (pH 7.5, 37°C, wild-type enzyme, inhibition of the ATPase reaction); West Nile virus [Despins 2010]
- 0.9 mM for 2'-deoxy-ATP (pH 7.5, 37°C, wild-type enzyme, inhibition of the ATPase reaction); West Nile virus [Despins 2010]
- 0.9 mM for 8-bromo-ATP (pH 7.5, 37°C, wild-type enzyme, inhibition of the ATPase reaction); West Nile virus [Despins 2010]
- 1.2 mM for ITP (pH 7.5, 37°C, wild-type enzyme, inhibition of the ATPase reaction); West Nile virus [Despins 2010]
- 1.4 mM for 7-methyl-GTP (pH 7.5, 37°C, wild-type enzyme, inhibition of the ATPase reaction); West Nile virus [Despins 2010]
- 1.8 mM for 2'-deoxy-L-GTP (pH 7.5, 37°C, wild-type enzyme, inhibition of the ATPase reaction); West Nile virus [Despins 2010]
- 11 mM for GTP (pH 7.5, 37°C, wild-type enzyme, inhibition of the ATPase reaction); West Nile virus [Despins 2010]
- 2 mM for N1-methyl-ATP (pH 7.5, 37°C, wild-type enzyme, inhibition of the ATPase reaction); West Nile virus [Despins 2010]
- 2.7 mM for 6-thio-GTP (pH 7.5, 37°C, wild-type enzyme, inhibition of the ATPase reaction); West Nile virus [Despins 2010]
- 3.1 mM for ribavirin triphosphate (pH 7.5, 37°C, wild-type enzyme, inhibition of the ATPase reaction); West Nile virus [Despins 2010]
- 3.3 mM for 2-hydroxy-ATP (pH 7.5, 37°C, wild-type enzyme, inhibition of the ATPase reaction); West Nile virus [Despins 2010]
- 3.5 mM for N1-methyl-GTP (pH 7.5, 37°C, wild-type enzyme, inhibition of the ATPase reaction); West Nile virus [Despins 2010]

KM:
- Michaelis-Menten kinetics; Homo sapiens [Erkizan 2015, Felisberto-Rodrigues 2019]
- Michaelis-Menten kinetics of ATP hydrolysis; Escherichia coli [Moore 2017]
- RNA-stimulated ATPase activities of NS3-4A variants analyzed, functionally important ATP-bound state of NS3 binds RNA much more tightly in the presence of NS4A, effectively coupling RNA binding to ATPase activity; Hepacivirus C [Beran 2009]
- kinetic study; Dengue virus type 2 [Yon 2005]
- kinetics of wild-type and mutant enzymes, overview; Hepacivirus C [Beran 2009]
- protease activities of NS3-4A variants analyzed, uncleaved NS3/4A polyprotein lacks protease and helicase activities; Hepacivirus C [Beran 2008]
- stopped flow assays, kinetics analysis and comparison of wild-type and mutant Upf isozymes with ATP, overview; Homo sapiens [Gowravaram 2018]
- 0.000001 mM for ATP (pH 6.5, 37°C, RNA-stimulated ATPase activity of mutant NS3-4A); Hepacivirus C [Beran 2009]
- 0.000002 mM for ATP (pH 6.5, 37°C, RNA-stimulated ATPase activity of mutant S1369R/M1708A); Hepacivirus C [Beran 2009]
- 0.0001 mM for ATP (pH 6.5, 37°C, RNA-stimulated ATPase activity of wild-type NS3); Hepacivirus C [Beran 2009]
- 0.000114 mM for RNA (pH 7.5, 37°C, recombinant YxiN mutant S108C/S229C); Bacillus subtilis [Theissen 2008]
- 0.000156 mM for RNA (pH 7.5, 37°C, native wild-type enzyme); Bacillus subtilis [Theissen 2008]
- 0.00017 mM for RNA (pH 7.5, 37°C, recombinant wild-type YxiN); Bacillus subtilis [Theissen 2008]
- 0.000324 mM for RNA (pH 7.5, 37°C, recombinant YxiN mutantA115C/S229C); Bacillus subtilis [Theissen 2008]
- 0.000422 mM for RNA (pH 7.5, 37°C, recombinant YxiN mutantA115C/D262C); Bacillus subtilis [Theissen 2008]
- 0.000458 mM for RNA (pH 7.5, 37°C, recombinant YxiN mutant S108C/E224C); Bacillus subtilis [Theissen 2008]
- 0.000496 mM for RNA (pH 7.5, 37°C, recombinant YxiN mutantA115C/E224C); Bacillus subtilis [Theissen 2008]
- 0.0005 mM for ATP (pH 6.5, 37°C, RNA-stimulated ATPase activity of mutant M1708A); Hepacivirus C [Beran 2009]
- 0.0005 mM for ATP (pH 6.5, 37°C, RNA-stimulated ATPase activity of mutant Y1702A); Hepacivirus C [Beran 2009]
- 0.001 mM for ATP (RNA-stimulated ATPase activity, recombinant protein, NS3-4A S1369R mutant); Hepacivirus C [Beran 2009]
- 0.001 mM for ATP (RNA-stimulated ATPase activity, recombinant protein, NS3-4A construct); Hepacivirus C [Beran 2009]
- 0.002 mM for ATP (RNA-stimulated ATPase activity, recombinant protein, NS3-4A S1369R/M1708A mutant); Hepacivirus C [Beran 2009]
- 0.0095 mM for ATP (pH 7.5, 37°C, native WNV NS3 protein purified from infected cells); West Nile virus [Feito 2008]
- 0.013 mM for ATP (recombinant protein including C-terminal portion the ATPase/helicase domain encompassing residues 181-619, ATP concentration 1mM ATP, ATPase but not RNA helicase activity); West Nile virus [Feito 2008]
- 0.0157 mM for ATP (pH 7.6, 37°C); Homo sapiens [Lee 1992]
- 0.03 mM for ATP (RNA-stimulated ATPase activity, recombinant protein, NS3-4A S1369R/Y1702A mutant); Hepacivirus C [Beran 2009]
- 0.039 mM for ATP (pH 7.4, temperature not specified in the publication, recombinant wild-type full-length enzyme DHX8); Homo sapiens [Felisberto-Rodrigues 2019]
- 0.04 mM for ATP (pH 7.4, temperature not specified in the publication, recombinant mutant enzyme DHX8DELTA54); Homo sapiens [Felisberto-Rodrigues 2019]
- 0.05 mM for ATP (RNA-stimulated ATPase activity, recombinant protein, NS3-4A M1708A mutant); Hepacivirus C [Beran 2009]
- 0.05 mM for ATP (RNA-stimulated ATPase activity, recombinant protein, NS3-4A Y1702A mutant); Hepacivirus C [Beran 2009]
- 0.059 mM for ATP (pH 7.4, temperature not specified in the publication, recombinant wild-type full-length enzyme DHX8, in presence of poly(A)10 ssRNA); Homo sapiens [Felisberto-Rodrigues 2019]
- 0.09 mM for GTP (pH 7.5, 37°C, mutant enzyme F179A); West Nile virus [Despins 2010]
- 0.09 mM for GTP (pH 7.5, 37°C, mutant enzyme K187A); West Nile virus [Despins 2010]
- 0.1 mM for ATP (RNA-stimulated ATPase activity, NS3, recombinant protein); Hepacivirus C [Beran 2009]
- 0.1 mM for GTP (pH 7.5, 37°C, mutant enzyme K186A); West Nile virus [Despins 2010]
- 0.11 mM for GTP (pH 7.5, 37°C, mutant enzyme E173A); West Nile virus [Despins 2010]
- 0.121 mM for ATP (pH 7.4, temperature not specified in the publication, recombinant mutant enzyme DHX8DELTA54, in presence of poly(A)10 ssRNA); Homo sapiens [Felisberto-Rodrigues 2019]
- 0.13 mM for ATP (pH 7.5, 37°C, recombinant C-terminal portion of the NS3); West Nile virus [Feito 2008]
- 0.14 mM for ATP (pH 7.5, 37°C, wild-type enzyme); West Nile virus [Despins 2010]
- 0.163 mM for ATP (addition of polyuridylate lowers Km for the ATP substrate); Hepacivirus C [Mukovnya 2008]
- 0.18 mM for ATP (pH 7.5, 37°C, mutant enzyme D172A); West Nile virus [Despins 2010]
- 0.18 mM for ATP (pH 7.5, 37°C, mutant enzyme F179A); West Nile virus [Despins 2010]
- 0.2 mM for ATP (pH 7.5, 37°C, mutant enzyme E173A); West Nile virus [Despins 2010]
- 0.2 mM for ATP (pH 7.5, 37°C, mutant enzyme R170A); West Nile virus [Despins 2010]
- 0.22 mM for ATP (pH 7.5, 37°C, mutant enzyme E169A); West Nile virus [Despins 2010]
- 0.23 mM for GTP (pH 7.5, 37°C, mutant enzyme E182A); West Nile virus [Despins 2010]
- 0.24 mM for ATP (pH 7.5, 25°C, in absence of MLN51); Homo sapiens [Noble 2007]
- 0.24 mM for ATP (pH 7.5, 37°C, mutant enzyme E180A); West Nile virus [Despins 2010]
- 0.256 mM for ATP (wild-type); Hepacivirus C [Mukovnya 2008]
- 0.27 mM for ATP (pH 7.5, 37°C, mutant enzyme E182A); West Nile virus [Despins 2010]
- 0.27 mM for GTP (pH 7.5, 37°C, mutant enzyme E180A); West Nile virus [Despins 2010]
- 0.27 mM for GTP (pH 7.5, 37°C, mutant enzyme R170A); West Nile virus [Despins 2010]
- 0.29 mM for GTP (pH 7.5, 37°C, mutant enzyme Q188A); West Nile virus [Despins 2010]
- 0.33 mM for GTP (pH 7.5, 37°C, mutant enzyme D172A); West Nile virus [Despins 2010]
- 0.34 mM for ATP (pH 7.5, 30°C, wild-type enzyme); Saccharomyces cerevisiae [Cordin 2004]
- 0.34 mM for GTP (pH 7.5, 37°C, mutant enzyme E169A); West Nile virus [Despins 2010]
- 0.35 mM for GTP (pH 7.5, 37°C, wild-type enzyme); West Nile virus [Despins 2010]
- 0.39 mM for ATP (pH 7.5, 37°C); Saccharomyces cerevisiae [Bernstein 2008]
- 0.39 mM for ATP (pH 7.5, 37°C, mutant enzyme K186A); West Nile virus [Despins 2010]
- 0.51 mM for ATP (pH 7.5, 30°C, mutant enzyme T166A); Saccharomyces cerevisiae [Cordin 2004]
- 0.64 mM for ATP (pH 7.5, 37°C, mutant enzyme Q188A); West Nile virus [Despins 2010]
- 0.66 mM for ATP (pH 7.5, 30°C, mutant enzyme T166S); Saccharomyces cerevisiae [Cordin 2004]
- 0.78 mM for ATP (pH 7.5, 30°C, mutant enzyme F162L); Saccharomyces cerevisiae [Cordin 2004]
- 0.94 mM for ATP (pH 7.5, 37°C, mutant enzyme K187A); West Nile virus [Despins 2010]
- 1.1 mM for ATP (pH 7.5, 30°C, mutant enzyme Q169E); Saccharomyces cerevisiae [Cordin 2004]
- 3.5 mM for ATP (pH 7.5, 30°C, mutant enzyme F162A); Saccharomyces cerevisiae [Cordin 2004]
- 33 mM for ATP (pH 7.5, 30°C, mutant enzyme Q169A); Saccharomyces cerevisiae [Cordin 2004]

kcat:
- 0.0283 s-1 for ATP (pH 7.4, temperature not specified in the publication, recombinant wild-type full-length enzyme DHX8); Homo sapiens [Felisberto-Rodrigues 2019]
- 0.043 s-1 for ATP (pH 7.4, temperature not specified in the publication, recombinant wild-type full-length enzyme DHX8, in presence of poly(A)10 ssRNA); Homo sapiens [Felisberto-Rodrigues 2019]
- 0.043 s-1 for ATP (pH 7.5, 30°C, mutant enzyme Q169E); Saccharomyces cerevisiae [Cordin 2004]
- 0.084 s-1 for ATP (recombinant enzyme mutant ctPrp43-IDSB, pH and temperature not specified in the publication); Thermochaetoides thermophila [Tauchert 2017]
- 0.1083 s-1 for ATP (pH 7.4, temperature not specified in the publication, recombinant mutant enzyme DHX8DELTA54); Homo sapiens [Felisberto-Rodrigues 2019]
- 0.3 s-1 for ATP (pH 7.4, temperature not specified in the publication, recombinant mutant enzyme DHX8DELTA54, in presence of poly(A)10 ssRNA); Homo sapiens [Felisberto-Rodrigues 2019]
- 0.3 s-1 for ATP (pH 7.5, 30°C, mutant enzyme F162A); Saccharomyces cerevisiae [Cordin 2004]
- 0.58 s-1 for ATP (pH 7.5, 37°C, mutant enzyme D172A); West Nile virus [Despins 2010]
- 0.64 s-1 for RNA (pH 7.5, 37°C, recombinant YxiN mutant S108C/S229C); Bacillus subtilis [Theissen 2008]
- 0.72 s-1 for ATP (pH 7.5, 22°C, recombinant engineered enzyme); Escherichia coli [Moore 2017]
- 0.85 s-1 for RNA (pH 7.5, 37°C, recombinant YxiN mutant S108C/E224C); Bacillus subtilis [Theissen 2008]
- 0.92 s-1 for ATP (pH 7.5, 37°C, mutant enzyme E173A); West Nile virus [Despins 2010]
- 0.92 s-1 for GTP (pH 7.5, 37°C, mutant enzyme D172A); West Nile virus [Despins 2010]
- 0.98 s-1 for RNA (pH 7.5, 37°C, recombinant wild-type YxiN); Bacillus subtilis [Theissen 2008]
- 1 s-1 for ATP (pH 7.5, 30°C, mutant enzyme Q169A); Saccharomyces cerevisiae [Cordin 2004]
- 1 s-1 for ATP (pH 7.5, 37°C, mutant enzyme R170A); West Nile virus [Despins 2010]
- 1 s-1 for GTP (pH 7.5, 37°C, mutant enzyme K187A); West Nile virus [Despins 2010]
- 1.1 s-1 for ATP (pH 7.5, 37°C, mutant enzyme E180A); West Nile virus [Despins 2010]
- 1.1 s-1 for GTP (pH 7.5, 37°C, mutant enzyme E173A); West Nile virus [Despins 2010]
- 1.1 s-1 for GTP (pH 7.5, 37°C, mutant enzyme F179A); West Nile virus [Despins 2010]
- 1.2 s-1 for ATP (pH 7.5, 37°C, mutant enzyme F179A); West Nile virus [Despins 2010]
- 1.25 s-1 for ATP (pH 7.5, 37°C, mutant enzyme E169A); West Nile virus [Despins 2010]
- 1.28 s-1 for ATP (pH 7.5, 22°C, recombinant wild-type enzyme); Escherichia coli [Moore 2017]
- 1.3 s-1 for GTP (pH 7.5, 37°C, mutant enzyme E180A); West Nile virus [Despins 2010]
- 1.3 s-1 for RNA (pH 7.5, 37°C, recombinant YxiN mutantA115C/S229C); Bacillus subtilis [Theissen 2008]
- 1.4 s-1 for RNA (pH 7.5, 37°C, recombinant YxiN mutantA115C/E224C); Bacillus subtilis [Theissen 2008]
- 1.41 s-1 for RNA (pH 7.5, 37°C, recombinant YxiN mutantA115C/D262C); Bacillus subtilis [Theissen 2008]
- 1.48 s-1 for RNA (pH 7.5, 37°C, native wild-type enzyme); Bacillus subtilis [Theissen 2008]
- 1.7 s-1 for GTP (pH 7.5, 37°C, mutant enzyme K186A); West Nile virus [Despins 2010]
- 1.7 s-1 for GTP (pH 7.5, 37°C, mutant enzyme Q188A); West Nile virus [Despins 2010]
- 1.7 s-1 for GTP (pH 7.5, 37°C, mutant enzyme R170A); West Nile virus [Despins 2010]
- 1.8 s-1 for ATP (pH 7.5, 30°C, mutant enzyme T166S); Saccharomyces cerevisiae [Cordin 2004]
- 1.83 s-1 for GTP (pH 7.5, 37°C, mutant enzyme E169A); West Nile virus [Despins 2010]
- 2 s-1 for ATP (pH 7.5, 30°C, mutant enzyme F162L); Saccharomyces cerevisiae [Cordin 2004]
- 2 s-1 for ATP (pH 7.5, 30°C, mutant enzyme T166A); Saccharomyces cerevisiae [Cordin 2004]
- 2.2 s-1 for ATP (pH 7.5, 37°C, mutant enzyme K187A); West Nile virus [Despins 2010]
- 2.7 s-1 for ATP (pH 7.5, 37°C, mutant enzyme K186A); West Nile virus [Despins 2010]
- 2.75 s-1 for GTP (pH 7.5, 37°C, wild-type enzyme); West Nile virus [Despins 2010]
- 22.2 s-1 for ATP (pH 7.5, 37°C); Saccharomyces cerevisiae [Bernstein 2008]
- 3 s-1 for ATP (pH 7.5, 37°C, wild-type enzyme); West Nile virus [Despins 2010]
- 3.3 s-1 for ATP (pH 7.5, 37°C, mutant enzyme E182A); West Nile virus [Despins 2010]
- 3.3 s-1 for ATP (pH 7.5, 37°C, mutant enzyme Q188A); West Nile virus [Despins 2010]
- 3.5 s-1 for ATP (pH 7.5, 30°C, wild-type enzyme); Saccharomyces cerevisiae [Cordin 2004]
- 3.6 s-1 for GTP (pH 7.5, 37°C, mutant enzyme E182A); West Nile virus [Despins 2010]

kcat/KM:
- 1.7 mM-1 s-1 for ATP (pH 7.5, 37°C, mutant enzyme E180A); West Nile virus [Despins 2010]
- 10 mM-1 s-1 for GTP (pH 7.5, 37°C, mutant enzyme E173A); West Nile virus [Despins 2010]
- 11 mM-1 s-1 for GTP (pH 7.5, 37°C, mutant enzyme K187A); West Nile virus [Despins 2010]
- 12 mM-1 s-1 for GTP (pH 7.5, 37°C, mutant enzyme F179A); West Nile virus [Despins 2010]
- 12.2 mM-1 s-1 for ATP (pH 7.5, 37°C, mutant enzyme E182A); West Nile virus [Despins 2010]
- 15.7 mM-1 s-1 for GTP (pH 7.5, 37°C, mutant enzyme E182A); West Nile virus [Despins 2010]
- 17 mM-1 s-1 for GTP (pH 7.5, 37°C, mutant enzyme K186A); West Nile virus [Despins 2010]
- 2.3 mM-1 s-1 for ATP (pH 7.5, 37°C, mutant enzyme K187A); West Nile virus [Despins 2010]
- 2.79 mM-1 s-1 for GTP (pH 7.5, 37°C, mutant enzyme D172A); West Nile virus [Despins 2010]
- 21.43 mM-1 s-1 for ATP (pH 7.5, 37°C, wild-type enzyme); West Nile virus [Despins 2010]
- 22.26 mM-1 s-1 for GTP (pH 7.5, 37°C, wild-type enzyme); West Nile virus [Despins 2010]
- 3.22 mM-1 s-1 for ATP (pH 7.5, 37°C, mutant enzyme D172A); West Nile virus [Despins 2010]
- 4.6 mM-1 s-1 for ATP (pH 7.5, 37°C, mutant enzyme E173A); West Nile virus [Despins 2010]
- 4.8 mM-1 s-1 for GTP (pH 7.5, 37°C, mutant enzyme E180A); West Nile virus [Despins 2010]
- 5 mM-1 s-1 for ATP (pH 7.5, 37°C, mutant enzyme R170A); West Nile virus [Despins 2010]
- 5.2 mM-1 s-1 for ATP (pH 7.5, 37°C, mutant enzyme Q188A); West Nile virus [Despins 2010]
- 5.38 mM-1 s-1 for GTP (pH 7.5, 37°C, mutant enzyme E169A); West Nile virus [Despins 2010]
- 5.68 mM-1 s-1 for ATP (pH 7.5, 37°C, mutant enzyme E169A); West Nile virus [Despins 2010]
- 5.9 mM-1 s-1 for GTP (pH 7.5, 37°C, mutant enzyme Q188A); West Nile virus [Despins 2010]
- 6.3 mM-1 s-1 for GTP (pH 7.5, 37°C, mutant enzyme R170A); West Nile virus [Despins 2010]
- 6.7 mM-1 s-1 for ATP (pH 7.5, 37°C, mutant enzyme F179A); West Nile virus [Despins 2010]
- 6.9 mM-1 s-1 for ATP (pH 7.5, 37°C, mutant enzyme K186A); West Nile virus [Despins 2010]

Specific activity:
- RNA replication, RNA protection, spherule formation size, relative ATPase activity, RNA accumulation and stabilization, of wild-type and mutant enzymes, overview; Brome mosaic virus [Wang 2005]
- biochemical properties and enzymatic activity of the RNA-helicase domain, functional characterization to get information about the flavivirus replication mechanism, NTPase-deficient mutant generated, RNA binding features, electrostatic interaction with RNA, basal ATPase activity insensitive to high ionic strength; Dengue virus [Wang 2009a]
- development of continuous fluorescence assay based on fluorescence resonance energy transfer for the monitoring of RNA helicase activity in vitro. This assay will be useful for monitoring the detailed kinetics of RNA unwinding mechanisms and screening RNA helicase inhibitors at high throughput; Hepacivirus C [Tani 2010]
- helicase capable of unwinding duplex RNA or DNA, ambiguous; Hepacivirus C [Belon 2009]
- overview of sequences of NTPase/helicase motifs VI derived peptides and their deleted derivatives, kinetic analyses reveals that binding of the peptides do not interfere with the NTPase activity, peptides do not interact with the ATP binding site; Hepacivirus C [Borowski 2008]
- specificities and activities of wild-type and mutant enzymes; Dengue virus type 2 [Yon 2005]
- structural characterization of catalytic domain, mutation analysis of residue substitution in the Walker A motif (Gly199, Lys200 and Thr201), within the NTP-binding pocket (Gln457, Arg461 and Arg464) and of Arg458 in the outside of the pocket in the motif IV, residues crucial for ATPase and RNA helicase activities and virus replication, Lys200 cannot be substituted by other residues to establish sufficient activities, structure of the NTP-binding pocket well conserved among the viruses of the Flaviviridae; Japanese encephalitis virus [Yamashita 2008]
- structural characterization of the C-terminal portion containing the ATPase/helicase domain, encompasses residues 181-619, monomer structure determined by analytical centrifugation and gel filtration, SDS-PAGE and immunoblotting, structure determined by circular dichroism and fluorescence spectroscopy, ATPase activity stimulated by RNA and ssDNA, no RNA helicase activity at protein concentrations up to 500 nM, linker region between the protease and the helicase domains predicted as a prerequisite for protein-protein interactions leading to the formation of the active oligomer; West Nile virus [Feito 2008]
- structure of nucleic base and ribose fragment of NTP molecule has a slight effect on inhibitory properties; Hepacivirus C [Mukovnya 2008]
- surface of domain 2 of the NS3 NTPase/helicase in direct vicinity to a flexible loop that is localized between Val1458 and Thr1476, accessibility of the Arg-rich amino acid motif by this loop for protein kinase C inhibition analyzed, two variants of domain 2 generated, in vitro protein kinase C (PKC) phosphorylation studies, binding and competition assays, modelling of ribbon diagrams, presence of the intact loop abolishes the binding of domain 2 to a tailed duplex RNA, binding of dsDNA not affected, loop structure reduces the extent of inhibition of protein kinase C (PKC) by domain 2 and regulates the binding of dsRNA, various mechanisms by which the NS3 protein perturb signal transduction in infected cells; Hepacivirus C [Hartjen 2009]
- the nonstructural protein 4A (NS4A) enhances the ability of the N-terminal domain of NS3 protein to bind RNA in the presence of ATP, stimulates helicase activity, interaction between nonstructural protein 3 (NS3) and nonstructural protein 4A (NS4) mediated by amino acids of the C-terminus of NS4, mutation of the C-terminus of NS4 reduces ATP-coupled RNA binding, RNA binding studies, RNA-stimulated ATPase activity of N3-4a variants; Hepacivirus C [Beran 2009]
- the nonstructural protein 4A (NS4A) stimulates NS3 serine protease activity, truncated and full-length complexes between nonstructural protein 3 (NS3) and nonstructural protein 4A (NS4) purified, serine protease activities analyzed, NS3 protease domain enhances the RNA binding, ATPase, and RNA unwinding activities of the C-terminal NS3 helicase domain, isolated protease domain is much less reactive than full-length NS3, NS3 protease activity is enhanced by the presence of the NS3 helicase domain, indicating that the two domains have evolved to become completely interdependent; Hepacivirus C [Beran 2008]
- 0.00000001 µmol/min/mg (about, wild-type enzyme, RNA helicase activity); Escherichia coli [Worrall 2008]

References:
[Kyono 2003] Kyono, K.; Miyashiro, M.; Taguchi, I. Characterization of ATPase activity of a hepatitis C virus NS3 helicase domain, and analysis involving mercuric reagents (2003), J. Biochem., 134, 505-511.
[Yon 2005] Yon, C.; Teramoto, T.; Mueller, N.; Phelan, J.; Ganesh, V.K.; Murthy, K.H.; Padmanabhan, R. Modulation of the nucleoside triphosphatase/RNA helicase and 5'-RNA triphosphatase activities of Dengue virus type 2 nonstructural protein 3 (NS3) by interaction with NS5, the RNA-dependent RNA polymerase (2005), J. Biol. Chem., 280, 27412-27419.
[Wang 2005] Wang, X.; Lee, W.M.; Watanabe, T.; Schwartz, M.; Janda, M.; Ahlquist, P. Brome mosaic virus 1a nucleoside triphosphatase/helicase domain plays crucial roles in recruiting RNA replication templates (2005), J. Virol., 79, 13747-13758.
[Yamashita 2008] Yamashita, T.; Unno, H.; Mori, Y.; Tani, H.; Moriishi, K.; Takamizawa, A.; Agoh, M.; Tsukihara, T.; Matsuura, Y. Crystal structure of the catalytic domain of Japanese encephalitis virus NS3 helicase/nucleoside triphosphatase at a resolution of 1.8 A (2008), Virology, 373, 426-436.
[Frick 2007] Frick, D.N. The hepatitis C virus NS3 protein: a model RNA helicase and potential drug target (2007), Curr. Issues Mol. Biol., 9, 1-20.
[Cordin 2004] Cordin, O.; Tanner, N.K.; Doere, M.; Linder, P.; Banroques, J. The newly discovered Q motif of DEAD-box RNA helicases regulates RNA-binding and helicase activity (2004), EMBO J., 23, 2478-2487.
[Lee 1992] Lee, C.G.; Hurwitz, J. A new RNA helicase isolated from HeLa cells that catalytically translocates in the 3' to 5' direction. (1992), J. Biol. Chem., 267, 4398-4407.
[Bernstein 2008] Bernstein, J.; Patterson, D.N.; Wilson, G.M.; Toth, E.A. Characterization of the essential activities of Saccharomyces cerevisiae Mtr4p, a 3'->5' helicase partner of the nuclear exosome (2008), J. Biol. Chem., 283, 4930-4942.
[Belon 2009] Belon, C.A.; Frick, D.N. Fuel specificity of the hepatitis C virus NS3 helicase (2009), J. Mol. Biol., 388, 851-864.
[Noble 2007] Noble, C.G.; Song, H. MLN51 stimulates the RNA-helicase activity of eIF4AIII (2007), PLoS One, 21, e303.
[Lescar 2008] Lescar, J.; Luo, D.; Xu, T.; Sampath, A.; Lim, S.P.; Canard, B.; Vasudevan, S.G. Towards the design of antiviral inhibitors against flaviviruses: the case for the multifunctional NS3 protein from Dengue virus as a target (2008), Antiviral Res., 80, 94-101.
[Borowski 2008] Borowski, P.; Heising, M.V.; Miranda, I.B.; Liao, C.L.; Choe, J.; Baier, A. Viral NS3 helicase activity is inhibited by peptides reproducing the Arg-rich conserved motif of the enzyme (motif VI) (2008), Biochem. Pharmacol., 76, 28-38.
[Mukovnya 2008] Mukovnya, A.V.; Tunitskaya, V.L.; Khandazhinskaya, A.L.; Golubeva, N.A.; Zakirova, N.F.; Ivanov, A.V.; Kukhanova, M.K.; Kochetkov, S.N. Hepatitis C virus helicase/NTPase: an efficient expression system and new inhibitors (2008), Biochemistry (Moscow), 73, 660-668.
[Hartjen 2009] Hartjen, P.; Medom, B.K.; Reinholz, M.; Borowski, P.; Baier, A. Regulation of the biochemical function of motif VI of HCV NTPase/helicase by the conserved Phe-loop (2009), Biochimie, 91, 252-260.
[Wang 2009a] Wang, C.C.; Huang, Z.S.; Chiang, P.L.; Chen, C.T.; Wu, H.N. Analysis of the nucleoside triphosphatase, RNA triphosphatase, and unwinding activities of the helicase domain of dengue virus NS3 protein (2009), FEBS Lett., 583, 691-696.
[Beran 2008] Beran, R.K.; Pyle, A.M. Hepatitis C viral NS3-4A protease activity is enhanced by the NS3 helicase (2008), J. Biol. Chem., 283, 29929-29937.
[Worrall 2008] Worrall, J.A.; Howe, F.S.; McKay, A.R.; Robinson, C.V.; Luisi, B.F. Allosteric activation of the ATPase activity of the Escherichia coli RhlB RNA helicase (2008), J. Biol. Chem., 283, 5567-5576.
[Beran 2009] Beran, R.K.; Lindenbach, B.D.; Pyle, A.M. The NS4A protein of hepatitis C virus promotes RNA-coupled ATP hydrolysis by the NS3 helicase (2009), J. Virol., 83, 3268-3275.
[Theissen 2008] Theissen, B.; Karow, A.R.; Koehler, J.; Gubaev, A.; Klostermeier, D. Cooperative binding of ATP and RNA induces a closed conformation in a DEAD box RNA helicase (2008), Proc. Natl. Acad. Sci. USA, 105, 548-553.
[Feito 2008] Feito, M.J.; Gomez-Gutierrez, J.; Ayora, S.; Alonso, J.C.; Peterson, D.; Gavilanes, F. Insights into the oligomerization state-helicase activity relationship of West Nile virus NS3 NTPase/helicase (2008), Virus Res., 135, 166-174.
[Tani 2010] Tani, H.; Fujita, O.; Furuta, A.; Matsuda, Y.; Miyata, R.; Akimitsu, N.; Tanaka, J.; Tsuneda, S.; Sekiguchi, Y.; Noda, N. Real-time monitoring of RNA helicase activity using fluorescence resonance energy transfer in vitro (2010), Biochem. Biophys. Res. Commun., 393, 131-136.
[Despins 2010] Despins, S.; Issur, M.; Bougie, I.; Bisaillon, M. Deciphering the molecular basis for nucleotide selection by the West Nile virus RNA helicase (2010), Nucleic Acids Res., 38, 5493-5506.
[Erkizan 2015] Erkizan, H.V.; Schneider, J.A.; Sajwan, K.; Graham, G.T.; Griffin, B.; Chasovskikh, S.; Youbi, S.E.; Kallarakal, A.; Chruszcz, M.; Padmanabhan, R.; Casey, J.L.; Ueren, A.; Toretsky, J.A. RNA helicase A activity is inhibited by oncogenic transcription factor EWS-FLI1 (2015), Nucleic Acids Res., 43, 1069-1080.
[Felisberto-Rodrigues 2019] Felisberto-Rodrigues, C.; Thomas, J.C.; McAndrew, C.; Le Bihan, Y.V.; Burke, R.; Workman, P.; van Montfort, R.L.M. Structural and functional characterisation of human RNA helicase DHX8 provides insights into the mechanism of RNA-stimulated ADP release (2019), Biochem. J., 476, 2521-2543 .
[Moore 2017] Moore, A.F.; Gentry, R.C.; Koculi, E. DbpA is a region-specific RNA helicase (2017), Biopolymers, 107, e23001 .
[Absmeier 2017] Absmeier, E.; Becke, C.; Wollenhaupt, J.; Santos, K.F.; Wahl, M.C. Interplay of cis- and trans-regulatory mechanisms in the spliceosomal RNA helicase Brr2 (2017), Cell Cycle, 16, 100-112 .
[Tauchert 2017] Tauchert, M.J.; Fourmann, J.B.; Luehrmann, R.; Ficner, R. Structural insights into the mechanism of the DEAH-box RNA helicase Prp43 (2017), eLife, 6, e21510 .
[Iwatani-Yoshihara 2017] Iwatani-Yoshihara, M.; Ito, M.; Klein, M.G.; Yamamoto, T.; Yonemori, K.; Tanaka, T.; Miwa, M.; Morishita, D.; Endo, S.; Tjhen, R.; Qin, L.; Nakanishi, A.; Maezaki, H.; Kawamoto, T. Discovery of allosteric inhibitors targeting the spliceosomal RNA helicase Brr2 (2017), J. Med. Chem., 60, 5759-5771 .
[Gowravaram 2018] Gowravaram, M.; Bonneau, F.; Kanaan, J.; Maciej, V.D.; Fiorini, F.; Raj, S.; Croquette, V.; Le Hir, H.; Chakrabarti, S. A conserved structural element in the RNA helicase UPF1 regulates its catalytic activity in an isoform-specific manner (2018), Nucleic Acids Res., 46, 2648-2659 .